RNPC3: pathway-derived functional interactions
Reactome functional interaction network. Organism: Homo sapiens.

RNPC3 is functionally linked, without direction, to [same complex, shared input] DDX23, EFTUD2, GTF2F1, GTF2F2, NCBP1, NCBP2, PDCD7, POLR2A, POLR2B, POLR2C, POLR2D, POLR2E, POLR2F, POLR2G, POLR2H, POLR2I, POLR2J, POLR2K, POLR2L, PRPF6, PRPF8, SNRNP200, SNRNP25, SNRNP35, SNRNP40, SNRNP48, SNRPB, SNRPD1, SNRPD2, SNRPD3, SNRPE, SNRPF, SNRPG, SRSF1, SRSF2, SRSF6, SRSF7, TXNL4A, YBX1, ZRSR2.
RNPC3 is functionally linked, without direction, to [same complex] DDX42, SF3B1, SF3B2, SF3B3, SF3B4, SF3B5, SF3B6, ZCRB1, ZMAT5.